MNXR160565: reaction in the MetaNetX namespace

Reaction: Diglucosyl-1,2 distearoylglycerol (MNXM1092888) + Phosphatidylglycerol dioctadecanoyl (MNXM1093979) = Glycerophosphoglycoglycerolipid (MNXM1093075) + Monoglucosyl-1,2 distearoylglycerol (MNXM1093384)
Not balanced or not checked.

The same reaction in each source database:
- BiGG PGOHDGM: Glycerophosphoglycoglycerolipid + Monoglucosyl-1,2 distearoylglycerol = Diglucosyl-1,2 distearoylglycerol + Phosphatidylglycerol dioctadecanoyl
